MNXR176180: plant seed peroxygenase

Reaction: 2 Alcohols = Alkyl-Hydro-Peroxides + RH
Not balanced or not checked.
EC numbers: 1.11.2.3 (plant seed peroxygenase)

The same reaction in each source database:
- ModelSEED rxn22167 (plant seed peroxygenase; RXN-11819.c; plant peroxygenase, soybean peroxygenase; substrate:hydroperoxide oxidoreductase (RH-hydroxylating or epoxidising)): Alkyl-Hydro-Peroxides + RH = 2 Alcohols
- ModelSEED rxn22168 (plant seed peroxygenase; RXN-11819.v; plant peroxygenase, soybean peroxygenase; substrate:hydroperoxide oxidoreductase (RH-hydroxylating or epoxidising)): Alkyl-Hydro-Peroxides + RH = 2 Alcohols
